acridine mustard
Cricetulus griseus, Comparative Toxicogenomics Database, MeSH C091910

Acridine mustard results in increased mutagenesis of gene:
- HPRT1 (PMID 2687635)
